ADRB1 (adrenergic, beta-1-, receptor)
Signalling relations curated in SPIKE. Organism: Homo sapiens.

Member of:  B-adrenoceptors (family); Rhodopsin-alpha (family)
Upstream: RARA regulates (effect not stated) ADRB1 by transcription regulation [Balmer 2005, PMID 16081280]
Interacts with: VOPP1 [PMID 15086532]; ACTRT1 [PMID 16316992]; MAGI3 (Y2H) [PMID 17145710]; MAGI2 (Y2H) [PMID 11526121, 17145710]; MAGI1 (Y2H) [PMID 16316992, 17145710]; GOPC (Y2H) [PMID 16316992, 17145710]